Gluconeogenesis in Prochlorococcus marinus (strain MIT 9301)

Class: Carbohydrate biosynthesis

Member: Glucose-6-phosphate isomerase, gene pgi (P9301_09691), UniProt A3PCW7, EC 5.3.1.9
  alpha-D-glucose 6-phosphate = beta-D-fructose 6-phosphate [RHEA:11816]
  Location: Cytoplasm
  Function: Catalyzes the reversible isomerization of glucose-6-phosphate to fructose-6-phosphate.
  Evidence for the pathway: by sequence model
Member: Triosephosphate isomerase, gene tpiA (P9301_10411), UniProt A3PD39, EC 5.3.1.1
  D-glyceraldehyde 3-phosphate = dihydroxyacetone phosphate [RHEA:18585]
  Location: Cytoplasm
  Function: Involved in the gluconeogenesis. Catalyzes stereospecifically the conversion of dihydroxyacetone phosphate (DHAP) to D-glyceraldehyde-3-phosphate (G3P).
  Evidence for the pathway: by sequence model
